Ortholog: FERM and PDZ domain-containing protein 3
KEGG ortholog K23959
Symbol: FRMPD3

[Functional classification]
- KEGG Orthology (KO) > Brite Hierarchies > Protein families: signaling and cellular processes > Domain-containing proteins not elsewhere classified
- Domain-containing proteins not elsewhere classified > Other domain-containing proteins > FERM domain-containing proteins

[Genes in model organisms]
- Homo sapiens (human): FRMPD3
- Mus musculus (house mouse): Frmpd3
- Rattus norvegicus (rat): Frmpd3
- Danio rerio (zebrafish): frmpd3
